# F-box protein 20
KEGG ortholog K06084
Symbol: LMO7, FBXO20

Pathways:
* IgSF CAM signaling (map04517)
* Adherens junction (map04520)

Functional classification:
* KEGG Orthology (KO) > Brite Hierarchies > Protein families: genetic information processing > Ubiquitin system
* Ubiquitin system > Ubiquitin ligases (E3) > Multi subunit type E3 > SCF complex > Target recognizing subunit (F-box)

Genes in model organisms:
* Homo sapiens (human): LMO7
* Mus musculus (house mouse): Lmo7
* Caenorhabditis elegans (nematode): lim-8
* Rattus norvegicus (rat): Lmo7
* Danio rerio (zebrafish): lmo7a

References:
* Holaska JM et al. Lmo7 is an emerin-binding protein that regulates the transcription of emerin and many other muscle-relevant genes. Hum Mol Genet 15:3459-72 (2006) doi:10.1093/hmg/ddl423
